GALR2 (made or released through GALR2+GPR151)
Organism: Homo sapiens

Ligands in cell-cell communication lists:
- GAL (Galanin peptides): listed by CellPhoneDB v5; Signaling by Galanin; ligand-receptor
- GALP (Galanin-like peptide): listed by CellPhoneDB v5; Signaling by Galanin; ligand-receptor
- SPX (Spexin): listed by CellPhoneDB v5; Signaling by Spexin precursor; ligand-receptor